3-oxo-dihomo gamma-linolenoyl-CoA (cpd28749) in ModelSEED biochemistry

formula C41H62N7O18P3S, charge -4, mass 1065.958; SMILES CCCCC/C=C\C/C=C\C/C=C\CCCCC(=O)CC(=O)SCCNC(=O)CCNC(=O)[C@H](O)C(C)(C)COP(=O)([O-])OP(=O)([O-])OC[C@H]1O[C@@H](n2cnc3c(N)ncnc32)[C@H](O)[C@@H]1OP(=O)([O-])[O-]; InChIKey DJFXNRBQUUFIOS-DDQUOPDJSA-J

Synonyms: (8Z,11Z,14Z)-3-oxoeicosa-8,11,14-trienoyl-CoA(4-); (8Z,11Z,14Z)-3-oxoeicosa-8,11,14-trienoyl-coenzyme A(4-); (8Z,11Z,14Z)-3-oxoeicosatrienoyl-CoA; (8Z,11Z,14Z)-3-oxoicosa-8,11,14-trienoyl-CoA; (8Z,11Z,14Z)-3-oxoicosa-8,11,14-trienoyl-coenzyme A(4-); (8Z,11Z,14Z)-3-oxoicosatrienoyl-CoA; 3'-phosphonatoadenosine 5'-{3-[(3R)-3-hydroxy-4-({3-[(2-{[(8Z,11Z,14Z)-3-oxoicosa-8,11,14-trienoyl]sulfanyl}ethyl)amino]-3-oxopropyl}amino)-2,2-dimethyl-4-oxobutyl] diphosphate}; 3-oxodihomo gamma-linolenoyl-CoA

MetaCyc CPD-14404; ChEBI 71481

Formed in:
- H+ + Malonyl-CoA + gamma-Linolenoyl-CoA <=> CoA + CO2 + 3-oxo-dihomo gamma-linolenoyl-CoA (rxn45152)
Consumed in:
- NADPH + H+ + 3-oxo-dihomo gamma-linolenoyl-CoA <=> NADP + 3-hydroxy-dihomo gamma-linolenoyl-CoA (rxn37625, EC 1.1.1.-)
- NADH + H+ + 3-oxo-dihomo gamma-linolenoyl-CoA <=> NAD + 3-hydroxy-dihomo gamma-linolenoyl-CoA (rxn37626, EC 1.1.1.-)
- H+ + NADH-P-OR-NOP + 3-oxo-dihomo gamma-linolenoyl-CoA <=> NAD-P-OR-NOP + 3-hydroxy-dihomo gamma-linolenoyl-CoA (rxn41736)